2,5-dimethyl-4-hydroxy-3(2H)-furanone 6'O-malonyl-beta-D-glucopyranoside (cpd22609) in ModelSEED biochemistry

formula C12H18O8, charge 0, mass 305.0; SMILES CC1=C(O[C@@H]2O[C@H](CO)[C@@H](O)[C@H](O)[C@H]2O)C(=O)C(C)O1; InChIKey ZCBCXLRKTUDKOP-TUWMNXLUSA-N

Synonyms: 2,5-dimethyl-4-hydroxy-3(2H)-furanone beta-D-glucopyranoside; furaneol glucopyranoside

MetaCyc CPD-10216

Formed in:
- UDP-glucose + 4-hydroxy-2,5-dimethyl-3(2H)-furanone => UDP + H+ + 2,5-dimethyl-4-hydroxy-3(2H)-furanone 6'O-malonyl-beta-D-glucopyranoside (rxn45741, EC 2.4.1.M28)
Consumed in:
- 2 H+ + 2,5-dimethyl-4-hydroxy-3(2H)-furanone 6'O-malonyl-beta-D-glucopyranoside => beta-D-Glucose + 4-hydroxy-2,5-dimethyl-3(2H)-furanone (rxn25676)
- Malonyl-CoA + 2,5-dimethyl-4-hydroxy-3(2H)-furanone 6'O-malonyl-beta-D-glucopyranoside <=> CoA + 2,5-dimethyl-4-hydroxy-3(2H)-furanone 6'O-malonyl-beta-D-glucopyranoside (rxn47500)